Transport systems of one family in the Transporter Classification Database (Auxiliary transport proteins).

Substrates: ATP
Protein: KNDC1 (Q76NI1) - Kinase non-catalytic C-lobe domain-containing protein 1 - Homo sapiens (Human)

Together, these records describe Family 8.A.262 (TC 8.A.262).